D130043K22Rik (MGI:MGI:3036268)
GO-CAM causal activity model. Organism: Mus musculus.

Annotated activities:
- D130043K22Rik acts causally upstream of or within response to auditory stimulus [genetic interaction: PMID 29045729]
- D130043K22Rik acts causally upstream of or within positive regulation of SMAD protein signal transduction [sequence orthology: PMID 28334068]
- D130043K22Rik acts causally upstream of or within multicellular organismal response to stress [mutant phenotype: PMID 27510895]
- D130043K22Rik acts causally upstream of or within negative regulation of axon extension [sequence orthology: PMID 28334068]
- D130043K22Rik acts causally upstream of or within not neurogenesis [mutant phenotype: PMID 27510895]
- D130043K22Rik has no recorded molecular function [no data found: GO_REF:0000015]
- D130043K22Rik acts causally upstream of or within negative regulation of axon extension involved in regeneration [sequence orthology: PMID 28334068]
- D130043K22Rik acts causally upstream of or within not neuron migration [genetic interaction: PMID 29045729]